Pathway: L-tryptophan biosynthesis
Organism: Chromobacterium violaceum (strain ATCC 12472 / DSM 30191 / JCM 1249 / CCUG 213 / NBRC 12614 / NCIMB 9131 / NCTC 9757 / MK)

Class: Amino-acid biosynthesis

Sub-pathway: L-tryptophan from chorismate
Step 2 of 5: Anthranilate phosphoribosyltransferase, gene trpD (CV_2173), UniProt Q7NW17, EC 2.4.2.18
  N-(5-phospho-beta-D-ribosyl)anthranilate + diphosphate = 5-phospho-alpha-D-ribose 1-diphosphate + anthranilate [RHEA:11768]
  Cofactors: Mg(2+)
  Evidence for the pathway: by sequence model
Step 4 of 5: Indole-3-glycerol phosphate synthase, gene trpC (CV_2712), UniProt Q7NUI6, EC 4.1.1.48
  1-(2-carboxyphenylamino)-1-deoxy-D-ribulose 5-phosphate + H(+) = (1S,2R)-1-C-(indol-3-yl)glycerol 3-phosphate + CO2 + H2O [RHEA:23476]
  Evidence for the pathway: by sequence model
Step 5 of 5: Tryptophan synthase alpha chain, gene trpA (CV_2761), UniProt Q7NUD9, EC 4.2.1.20
  (1S,2R)-1-C-(indol-3-yl)glycerol 3-phosphate + L-serine = D-glyceraldehyde 3-phosphate + L-tryptophan + H2O [RHEA:10532]
  Function: The alpha subunit is responsible for the aldol cleavage of indoleglycerol phosphate to indole and glyceraldehyde 3-phosphate.
  Evidence for the pathway: by sequence model
Step 5 of 5: Tryptophan synthase beta chain, gene trpB (CV_2762), UniProt Q7NUD8, EC 4.2.1.20
  (1S,2R)-1-C-(indol-3-yl)glycerol 3-phosphate + L-serine = D-glyceraldehyde 3-phosphate + L-tryptophan + H2O [RHEA:10532]
  Cofactors: pyridoxal 5'-phosphate
  Function: The beta subunit is responsible for the synthesis of L-tryptophan from indole and L-serine.
  Evidence for the pathway: by sequence model
